Organism: Xenopus laevis (African clawed frog)

Member: GPI alpha-1,2-mannosyltransferase 3, gene pigb, UniProt Q4V7R2, EC 2.4.1.-
  a 2-acyl-6-[alpha-D-mannosyl-(1->6)-2-phosphoethanolamine-alpha-D-mannosyl-(1->4)-alpha-D-glucosaminyl]-1-(1-radyl,2-acyl-sn-glycero-3-phospho)-1D-myo-inositol + a di-trans,poly-cis-dolichyl beta-D-mannosyl phosphate => a 2-acyl-6-[alpha-D-mannosyl-(1->2)-alpha-D-mannosyl-(1->6)-2-phosphoethanolamine-alpha-D-mannosyl-(1->4)-alpha-D-glucosaminyl]-1-(1-radyl,2-acyl-sn-glycero-3-phospho)-1D-myo-inositol + a di-trans,poly-cis-dolichyl phosphate + H(+) [RHEA:61004]
  a 2-acyl-6-[alpha-D-mannosyl-(1->6)-alpha-D-mannosyl-(1->4)-alpha-D-glucosaminyl]-1-(1-radyl,2-acyl-sn-glycero-3-phospho)-1D-myo-inositol + a di-trans,poly-cis-dolichyl beta-D-mannosyl phosphate => a 2-acyl-6-(alpha-D-mannosyl-(1->2)-alpha-D-mannosyl-(1->6)-alpha-D-mannosyl-(1->4)-alpha-D-glucosaminyl)-1-(1-radyl,2-acyl-sn-glycero-3-phospho)-1D-myo-inositol + a di-trans,poly-cis-dolichyl phosphate + H(+) [RHEA:61000]
  Location: Endoplasmic reticulum membrane; Multi-pass membrane protein
  Function: Alpha-1,2-mannosyltransferase that catalyzes the transfer of the third mannose, via an alpha-1,2 bond, from a dolichol-phosphate-mannose (Dol-P-Man) to a 2-acyl-6-[alpha-D-mannosyl-(1->6)-2-phosphoethanolamine-alpha-D-mannosyl-(1->4)-alpha-D-glucosaminyl]-1-(1-radyl,2-acyl-sn-glycero-3-phospho)-1D-myo-inositol intermediate to generate a 2-acyl-6-[alpha-D-mannosyl-(1->2)-alpha-D-mannosyl-(1->6)-2-phosphoethanolamine-alpha-D-mannosyl-(1->4)-alpha-D-glucosaminyl]-1-(1-radyl,2-acyl-sn-glycero-3-phospho)-1D-myo-inositol (also termed H6) and participates in the nineth step of the glycosylphosphatidylinositol-anchor biosynthesis (By similarity). May also add the third mannose to a 2-acyl-6-[alpha-D-mannosyl-(1->6)-alpha-D-mannosyl-(1->4)-alpha-D-glucosaminyl]-1-(1-radyl,2-acyl-sn-glycero-3-phospho)-1D-myo-inositol (also termed H3) intermediate generating a 2-acyl-6-(alpha-D-mannosyl-(1->2)-alpha-D-mannosyl-(1->6)-alpha-D-mannosyl-(1->4)-alpha-D-glucosaminyl)-1-(1-radyl,2-acyl-sn-glycero-3-phospho)-1D-myo-inositol (also termed H4) (By similarity).
  Evidence for the pathway: by similarity

Pathway: glycosylphosphatidylinositol-anchor biosynthesis (glycolipid biosynthesis) in Xenopus laevis (African clawed frog).
